Organisms with evidence: Homo sapiens
Source: MetaCyc
The source copy stores no step order; order and directions below are inferred from shared metabolites.

Steps:
1. a [procollagen]-L-lysine + oxygen + 2-oxoglutarate => a [procollagen]-(5R)-5-hydroxy-L-lysine + CO2 + succinate (EC 1.14.11.4)
   enzyme: procollagen-lysine 5-dioxygenase [Homo sapiens], encoded by PLOD1 (Q02809); cofactors: Fe2+, L-ascorbate; located in membrane, endoplasmic reticulum
2. UDP-α-D-galactose + a [procollagen]-(5R)-5-hydroxy-L-lysine => a [procollagen]-(5R)-5-O-(β-D-galactosyloxy)-L-lysine + H+ + UDP (EC 2.4.1.50)
   enzyme: procollagen galactosyltransferase [Homo sapiens], encoded by GLT25D2 (Q8IYK4); located in endoplasmic reticulum lumen, endoplasmic reticulum
   enzyme: procollagen galactosyltransferase [Homo sapiens], encoded by GLT25D1 (PSEC0241)
3. a [procollagen]-(5R)-5-O-[α-D-glucosyl-(1→2)-β-D-galactosyl]-5-hydroxy-L-lysine + H2O => a [procollagen]-(5R)-5-O-(β-D-galactosyloxy)-L-lysine + D-glucopyranose (EC 3.2.1.107)
   enzyme: protein-glucosylgalactosylhydroxylysine glucosidase [Homo sapiens], encoded by PGGHG (Q32M88), PGGHG (Q9H635)
   follows step 4
4. UDP-α-D-glucose + a [procollagen]-(5R)-5-O-(β-D-galactosyloxy)-L-lysine => a [procollagen]-(5R)-5-O-[α-D-glucosyl-(1→2)-β-D-galactosyl]-5-hydroxy-L-lysine + UDP + H+ (EC 2.4.1.66)
   enzyme: procollagen glucosyltransferase, gene not recorded; cofactors: Mn2+
   follows step 2
5. a [procollagen]-L-proline + 2-oxoglutarate + oxygen => a [procollagen] trans 4-hyroxy-L-proline + succinate + CO2 (EC 1.14.11.2)
   enzyme: prolyl 4-hydroxylase [Homo sapiens], encoded by P4HB (P07237) + P4HA1 (P13674); cofactors: Fe2+, L-ascorbate; located in endoplasmic reticulum
6. a [procollagen]-L-proline + 2-oxoglutarate + oxygen => a [procollagen]-trans-3-hydroxy-L-proline + succinate + CO2 (EC 1.14.11.7)
   enzyme: prolyl 3-hydroxylase [Homo sapiens], encoded by PPIB (P23284) + CRTAP (Q13948) + P3H1 (PSEC0109); located in endoplasmic reticulum

Genes (9): PLOD1, GLT25D2, GLT25D1, PGGHG, P4HB, P4HA1, PPIB, CRTAP, P3H1

This is the pathway procollagen hydroxylation and glycosylation

Identifier: PWY-7894
Synonyms: collagen fibrillogenesis
Pathway class: Protein Modification
Expected taxonomic range: Metazoa
